small subunit ribosomal protein S17e
KEGG ortholog K02962
Symbol: RP-S17e, RPS17

Pathways:
* Ribosome (map03010)
* Coronavirus disease - COVID-19 (map05171)

Diseases:
* Diamond-Blackfan anemia (H00237)

Functional classification:
* KEGG Orthology (KO) > Brite Hierarchies > Protein families: genetic information processing > Ribosome
* Ribosome > Ribosomal proteins > Eukaryotes > Small subunit
* Ribosome > Ribosomal proteins > Archaea > Small subunit
* Ribosomal proteins [br01610.html] > Ribosomal proteins in prokaryotes and eukaryotes

Genes in model organisms:
* Homo sapiens (human): RPS17L, RPS17
* Mus musculus (house mouse): Rps17, Gm5215
* Drosophila melanogaster (fruit fly): RpS17
* Caenorhabditis elegans (nematode): rps-17
* Saccharomyces cerevisiae (budding yeast): RPS17B, RPS17A
* Arabidopsis thaliana (thale cress): AT2G04390, AT2G05220, AT3G10610, AT5G04800
* Rattus norvegicus (rat): 100361180, 100362366, 100365810, Rps17l4, Rps17, Rps17l1, Rps17l3, Rps17l2
* Danio rerio (zebrafish): rps17, zgc:114188
* Schizosaccharomyces pombe (fission yeast): rps1702, rps1701
* Oryza sativa japonica (Japanese rice): 4331346, 4348608

Cross-references:
* COG: COG1383
* GO: 0022627

References:
* Cmejla R et al. Ribosomal protein S17 gene (RPS17) is mutated in Diamond-Blackfan anemia. Hum Mutat 28:1178-82 (2007) doi:10.1002/humu.20608
